# RABL2B
Organism: Homo sapiens
Identifier: Q9UNT1
Protein name: Rab-like protein 2B

Regulation collected from pathway and interaction resources:
- AR (Androgen receptor) regulates transcription of RABL2B [HTRIdb; PMID 20610535]
- hsa-miR-1-3p targets the mRNA of RABL2B [miRecords; PMID 15685193]
- Binding partners, no direction known: CEP19 [HINT, HPRD, HuRI; PMID 28625565, 33961781, 16189514]

Intercellular roles and location: intracellular